nucleus matrix side
Organism: Homo sapiens
Source: Membranome, side

Members (11):
1. ATP1B4, CLIC1, EMD, LEMD1, NFXL1, SUN1, SUN2, SUN3, SUN5, TMPO, TOR1AIP1